# CITED2
Type: protein
Organism: Homo sapiens
Identifier: Q99967
Protein name: Cbp/p300-interacting transactivator 2

Curated causal relations that act on it:
- MAPK1 (Mitogen-activated protein kinase 1) up-regulates the activity of CITED2 by phosphorylation at Thr175 (GGSGGSStPGGSGSS), Ser85 (VNGGHPPsALAPAAR), Thr166 (KHSGGSStPGGSGGS).
  Evidence (PMID 23082118; Homo sapiens): CITED2 coactivation is enhanced by activation of MAPK1 and requires T166. CITED2 is phosphorylated by MAPK1 at S85, T166 and T175.
- FOXO (protein family: FOXO6, FOXO3, FOXO4, FOXO1) increases the expression of CITED2 by transcriptional regulation (indirect).
  Evidence (PMID 18158893; Homo sapiens, breast cancer cell): Foxo3a induces expression of cited2
- FOXO3 (Forkhead box protein O3) increases the expression of CITED2 by transcriptional regulation (indirect).
  Evidence (PMID 18158893; Homo sapiens, breast cancer cell): Foxo3a induces expression of cited2
- VEZF1 (Vascular endothelial zinc finger 1) represses the expression of CITED2 by transcriptional regulation.
  Evidence (PMID 29794136; Mus musculus, embryonic stem cell): The transcription factor Vezf1 represses the expression of the antiangiogenic factor Cited2 in endothelial cells